Data on one enzyme class from the literature (BRENDA) (part 1 of 8)

Reaction and mechanism:
- ATP + pyruvate + phosphate = AMP + phosphoenolpyruvate + diphosphate (contains several structural domains. The catalytic histidine, the pyruvate binding site and the ATP binding site are located in different domains >#4# two-step bi bi uni uni mechanism <20>); [Clostridium] symbiosum [Carroll 1994]
- ATP + pyruvate + phosphate = AMP + phosphoenolpyruvate + diphosphate (increased activity results in an alternative gluconeogenic pathway); Sinorhizobium meliloti [Osteras 1997]
- ATP + pyruvate + phosphate = AMP + phosphoenolpyruvate + diphosphate (mechanism); Propionibacterium freudenreichii subsp. shermanii, [Clostridium] symbiosum, Entamoeba histolytica, Komagataeibacter xylinus, Arundinaria sp. [Milner 1975, Cooper 1974, Goss 1982, Yoshida 1978]
- ATP + pyruvate + phosphate = AMP + phosphoenolpyruvate + diphosphate (non-classical three-site tri ping-pong kinetics); Acetobacter aceti, [Clostridium] symbiosum [Schwitzguebel 1979, Moskovitz 1978]
- ATP + pyruvate + phosphate = AMP + phosphoenolpyruvate + diphosphate (sequential mechanism for the addition of ATP and phosphate and a ping-pong mechanism for the addition of pyruvate and release of phosphoenolpyruvate); Zea mays, Arundinaria sp. [Hatch 1975]

Enzyme: EC 2.7.9.1: pyruvate, phosphate dikinase.
BRENDA pathways: C4 and CAM-carbon fixation; photosynthesis
KEGG pathways: Carbon fixation in photosynthetic organisms; Glycolysis / Gluconeogenesis; Microbial metabolism in diverse environments; Pyruvate metabolism
MetaCyc pathways: C4 photosynthetic carbon assimilation cycle, NAD-ME type; C4 photosynthetic carbon assimilation cycle, NADP-ME type; C4 photosynthetic carbon assimilation cycle, PEPCK type; nitrogen remobilization from senescing leaves
Protein:
- Entamoeba histolytica, Giardia intestinalis, Zea mays, Komagataeibacter xylinus, Propionibacterium freudenreichii subsp. shermanii, Arundinaria sp., [Clostridium] symbiosum, Kalanchoe delagoensis, Sedum prealtum, Avena fatua, Avena sativa, Hordeum murinum, Hordeum vulgare, Oryza sativa, Secale cereale, Setaria italica, Acetobacter aceti, Flaveria trinervia, Rhodospirillum rubrum, Rhodospirillum rubrum S-1, Flaveria pringlei, Flaveria bidentis, Flaveria brownii, Crithidia sp., Leishmania sp., Phytomonas sp., Trypanosoma congolense, Trypanosoma cruzi, Trypanosoma vivax, Trypanosoma brucei, Alluaudia procera, Crassula arborescens, Kalanchoe hildebrandtii, Lithops sp., Nopalxochia ackermannii, Sansevieria trifasciata, Atriplex halimus, Arabidopsis thaliana, Roseobacter denitrificans OCh 114, Microbispora rosea subsp. aerata, Mesembryanthemum crystallinum, Pseudomonas fluorescens, Pseudomonas fluorescens ATCC 13525, Hoya carnosa, no activity in Prunus persica var. Adriatica, no activity in Solanum melongena var. Black Enorma, Oryza sativa Japonica Group [Reeves 1968, Saavedra Lira 1992, Hrdy 1993, Nakamoto 1990, Salahas 1990, Benziman 1975, Milner 1975, Hatch 1975, Cooper 1974, Goss 1982, Yoshida 1978, Michaels 1978, Sugiyama 1973, Kluge 1971, Meyer 1982, Schwitzguebel 1979, Moskovitz 1978, Michaels 1975, Rosche 1990, Ernst 1986, Carroll 1994, Rosche 1994, Smith 1994, Usami 1995, Xu 1995]
- further papers [Chastain 1996, Ishimaru 1997, Ohta 1997, Bringaud 1998, Saavedra-Lira 1998, Hiltpold 1999, Chastain 2000, Cosenza 2000, Kondo 2000, Ye 2001, Salahas 2002, Chastain 2003, Acosta 2004, Saavedra 2005, Kang 2005, Ohta 2004, Motti 2007, Prioul 2008, Chastain 2008, Swingley 2007, Yoshino 2009, Zhang 2010, Chastain 2011, Taylor 2010, Astley 2011]
- further papers [Trejo-Tellez 2010, Appanna 2016, Feng 2014, Alhasawi 2016, Wu 2013, Famiani 2016, Jiang 2016, Wang 2020, Zhang 2018b]
- ATCC 14940; [Clostridium] symbiosum [Reeves 1971, South 1975, Milner 1975, Goss 1982]
- Aerata; Microbispora rosea [Ito 2003]
- L., var. Golden Cross Bantam T51; Zea mays [Shirahashi 1978, Sugiyama 1977]
- Rhizobium; Sinorhizobium meliloti [Osteras 1997]
- a bioenergy feedstock grass; Miscanthus x giganteus [Wang 2008]
- anendosymbiont, Wolbachia sp. subsp. Brugia malayi; Brugia malayi [Raverdy 2008]
- barnyard grass; Echinochloa crus-galli [Simon 1996]
- cv. Lerma Rojo; Triticum aestivum [Meyer 1982, Meyer 1978]
- cv. Moneymaker; Solanum lycopersicum [Famiani 2016]
- cv. W38; Nicotiana tabacum [Doubnerova Hyskova 2014]
- cv. World Beater; Capsicum annuum [Famiani 2016]
- isolated from a horse; Trypanosoma evansi, Trypanosoma evansi TEVA 1 [Rivero 2016]
- japonica variety Kitake of rice; Oryza sativa [Chastain 2006]
- maize; Zea mays [Nakamoto 1987]
- recombinant enzyme expressed in Escherichia coli; Entamoeba histolytica [Varela-Gomez 2004]
- rice; Oryza sativa [Moons 1998]
- spinach; Spinacia oleracea [Chastain 2002]
- strain MHOM/GT/2001/U1103; Leishmania mexicana, Leishmania mexicana MNYZ/BZ/62/M379 [Rodriguez-Contreras 2014]
- subsp. aerata; Microbispora rosea [Arakawa 2008]
- var. Dekalb XL 81; Zea mays [Jenkins 1985]
- A0A251LRQ2; Manihot esculenta, Manihot esculenta Crantz [Wang 2018]
- P51776; Giardia intestinalis [Feng 2014]
- PAE3383 (Q8ZT84) (Crenarchaea, Archaeabacteria); Pyrobaculum aerophilum [Tjaden 2006]
- ppdk (D3K3U9); Zea mays [Zhang 2014]
- PPDK (O76283); Trypanosoma brucei, Trypanosoma brucei EATRO1125.T7T and 427 90-13 [Bringaud 1998, Feng 2014, Deramchia 2014]
- PPDK (P22221); Flaveria trinervia [Minges 2017b, Minges 2017c, Ciupka 2017]
- ppdK (P22983); [Clostridium] symbiosum [Lin 2006, Lim 2007]
- PPDK (P37213); Entamoeba histolytica [Stephen 2008, Saidin 2014]
- ppdk (Q2LIW1), ppdk (Q2LIW2) (ppdk (Q2LIW1): fragment 1; amitochondriate oxymonad, isolated from the hindgut of damp-wood termites; ppdk (Q2LIW2): fragment 2; amitochondriate oxymonad, isolated from the hindgut of damp-wood termites); Streblomastix strix [Slamovits 2006]
- ppdK (Q2YMM9); Brucella abortus, Brucella abortus 2308 [Zuniga-Ripa 2014]
- PPDK (Q39734); Flaveria brownii [Usami 1995]
- PPDK (Q42736); Flaveria pringlei [Minges 2017a]
- ppdK (Q8TT31) (Euryarchaea, Archaeabacteria); Methanosarcina acetivorans [Tjaden 2006]
- PPDK1 (P11155); Zea mays [Nakanishi 2005, Haines 2005, Burnell 2006, Ohta 2006, Wang 2008]
- PPDK1 (P11155) (PPDK1 (P11155): inbred line F2); Zea mays [Mechin 2007]
- PPDK1 (P11155) (recombinant enzyme expressed in Escherichia coli with a His-tag); Zea mays [Doyle 2005]
- PPDK1 (P11155), PPDK2 (Q42368) (PPDK1 (P11155): ecotype B73; PPDK2 (Q42368): ecotype B73); Zea mays [Chen 2014]
- PPDK1 (Q6AVA8) (variety Kitaake); Oryza sativa Japonica Group [Zhang 2018a]
- PPDK2 (Q75KR1) (cultivars 9311 and TXZ-25); Oryza sativa Japonica Group [Wang 2015]
- ppdk2 (Q9GN79); Trypanosoma cruzi [Gonzalez-Marcano 2016]
- ppdk2 (Q9GN79) (isolated from a patient with Chagas disease in acute phase); Trypanosoma cruzi, Trypanosoma cruzi EP [Gonzalez-Marcano 2014]
- Q27662 (from isolate C2 derived from a patient in Southwest China); Giardia intestinalis [Feng 2008]
- Q39735; Flaveria bidentis [Usami 1995]
- Q70WQ6 (the entire gene consists of 2748 bp, GC content of 52.6%, protein of 915 amino acids corresponding to a theoretical molecular mass of 102.3 kDa, sequence signatures compared to other PPDK genes; hyperthermophilic crenarchaeote, Archaeabacteria, mass culture of Thermoproteus strain DSM 2078); Thermoproteus tenax [Tjaden 2006]
- TVAG_585300 (A2GU49) (fragment; parabasalia, isolated from hindgut of damp-wood termites); Trichomonas vaginalis [Slamovits 2006]

References:
[Ito 2003] Ito, K.; Nakagawa, K.; Murakami, S.; Arakawa, H.; Maeda, M. Highly sensitive simultaneous bioluminescent measurement of acetate kinase and pyruvate phosphate dikinase activities using a firefly luciferase-luciferin reaction and its application to a tandem bioluminescent enzyme immunoassay (2003), Anal. Sci., 19, 105-109.
[Reeves 1971] Reeves, R.E. Pyruvate,phosphate dikinase from Bacteroides symbiosus (1971), Biochem. J., 125, 531-539.
[Reeves 1968] Reeves, R.E. A new enzyme with the glycolytic function of pyruvate kinase (1968), J. Biol. Chem., 243, 3202-3204.
[Saavedra Lira 1992] Saavedra Lira, E.; Robinson, O.; Perez Montfort, R. Partial nucleotide sequence of the enzyme pyruvate, orthophosphate dikinase of Entamoeba histolytica (1992), Arch. Med. Res., 23, 39-40.
[Hrdy 1993] Hrdy, I.; Mertens, E.; Nohynkova, E. Giardia intestinalis: detection and characterization of a pyruvate phosphate dikinase (1993), Exp. Parasitol., 76, 438-441.
[Nakamoto 1990] Nakamoto, H.; Edwards, G.E. Effect of magnesium, manganese and phosphate on catalysis of pyruvate, orthophosphate dikinase from maize (1990), Plant Physiol. Biochem., 28, 553-559.
[Salahas 1990] Salahas, G.; Manetas, Y.; Gavalas, N.A. Effects of glycerol on in vitro stability and regulatory activation /inactivation of pyruvate, orthophosphate dikinase of Zea mays (1990), Photosynth. Res., 26, 9-17.
[South 1975] South, D.J.; Reeves, R.E. Pyruvate, orthophosphate dikinase from Bacteroides symbiosus (1975), Methods Enzymol., 42C, 187-191.
[Benziman 1975] Benziman, M. Pyruvate, orthophosphate dikinase from Acetobacter xylinum (1975), Methods Enzymol., 42C, 192-199.
[Milner 1975] Milner, Y.; Michaels, G.; Wood, H.G. Pyruvate,phosphate dikinase from Bacteroides symbiosus and Propionibacterium shermanii (1975), Methods Enzymol., 42C, 199-212.
[Hatch 1975] Hatch, M.D.; Slack, C.R. Pyruvate, Pi dikinase from leaves (1975), Methods Enzymol., 42C, 212-219.
[Cooper 1974] Cooper, R.A.; Kornberg, H.L. Phosphoenolpyruvate synthetase and pyruvate, phosphate dikinase (1974), The Enzymes, 3rd Ed. (Boyer,P. D. , Ed. ), 10, 631-649.
[Goss 1982] Goss, N.H.; Wood, H.G. Covalent chemistry of pyruvate, orthophosphate dikinase (1982), Methods Enzymol., 87, 51-66.
[Yoshida 1978] Yoshida, H.; Wood, H.G. Crystalline pyruvate, phosphate dikinase from Bacteroides symbiosus. Modification of essential histidyl residues and bromopyruvate inactivation (1978), J. Biol. Chem., 253, 7650-7655.
[Michaels 1978] Michaels, G.; Milner, Y.; Moskovitz, B.R.; Wood, H.G. Pyruvate, phosphate dikinase. Metal cation requirements and inactivation of the enzyme by sulfhydryl agents (1978), J. Biol. Chem., 253, 7656-7661.
[Sugiyama 1973] Sugiyama, T. Purification, molecular, and catalytic properties of pyruvate phosphate dikinase from the maize leaf (1973), Biochemistry, 12, 2862-2868.
[Kluge 1971] Kluge, M.; Osmond, C.B. Pyruvate Pi dikinase in Crassulacean acid methabolism (1971), Naturwissenschaften, 58(8), 414-415.
[Meyer 1982] Meyer, A.O.; Kelly, G.J.; Latzko, E. Pyruvate orthophosphate dikinase from the immature grains of cereal grasses (1982), Plant Physiol., 69, 7-10.
[Shirahashi 1978] Shirahashi, K.; Hayakawa, S.; Sugiyama, T. Cold lability of pyruvate, orthophosphate dikinase in the maize leaf (1978), Plant Physiol., 62, 826-830.
[Schwitzguebel 1979] Schwitzguebel, J.P.; Ettlinger, L. Pyruvate, orthophosphate dikinase from Acetobacter aceti (1979), Arch. Microbiol., 122, 103-108.
[Jenkins 1985] Jenkins, C.L.D.; Hatch, M.D. Properties and reaction mechanism of C4 leaf pyruvate,Pi dikinase (1985), Arch. Biochem. Biophys., 239, 53-62.
[Moskovitz 1978] Moskovitz, B.R.; Wood, H.G. Requirement of monovalent cations for enolization of pyruvate by pyruvate, phosphate dikinase (1978), J. Biol. Chem., 253, 884-888.
[Michaels 1975] Michaels, G.; Milner, Y.; Reed, G.H. Magnetic resonance and kinetic studies of pyruvate, phosphate dikinase. Interaction of oxalate with the phosphorylated form of the enzyme (1975), Biochemistry, 14, 3213-3219.
[Sugiyama 1977] Sugiyama, T.; Iwaki, H. Purification and partial characterization of inactive pyruvate orthophosphate dikinase from dark-treated maize leaves (1977), Agric. Biol. Chem., 41, 1239-1244.
[Meyer 1978] Meyer, A.O.; Kelly, G.J.; Latzko, E. Pyruvate orthophosphate dikinase of immature wheat grains (1978), Plant Sci. Lett., 12, 35-40.
[Rosche 1990] Rosche, E.; Westhoff, P. Primary structure of pyruvate, orthophosphate dikinase in the dicotyledonous C4 plant Flaveria trinervia (1990), FEBS Lett., 273, 116-121.
[Ernst 1986] Ernst, S.M.; Budde, R.J.A.; Chollet, R. Partial purification and characterization of pyruvate, orthophosphate dikinase from Rhodospirillum rubrum (1986), J. Bacteriol., 165, 483-488.
[Nakamoto 1987] Nakamoto, H.; Edwards, G.E. Effect of adenine nucleotides on the reaction catalyzed by pyruvate,orthophosphate dikinase in maize (1987), Biochim. Biophys. Acta, 924, 360-368.
[Carroll 1994] Carroll, L.J.; Xu, Y.; Thrall, S.H.; Martin, B.M.; Dunaway-Mariano, D. Substrate binding domains in pyruvate phosphate dikinase (1994), Biochemistry, 33, 1134-1142.
[Rosche 1994] Rosche, E.; Streubel, M.; Westhoff, P. Primary structure of the photosynthetic pyruvate orthophosphate dikinase of the C3 plant Flaveria pringlei and expression analysis of pyruvate orthophosphate dikinase sequences in C3, C3-C4 and C4 Flaveria species (1994), Plant Mol. Biol., 26, 763-769.
[Smith 1994] Smith, C.M.; Duff, S.M.; Chollet, R. Partial purification and characterization of maize-leaf pyruvate, orthophosphate dikinase regulatory protein: a low-abundance, mesophyll-chloroplast stromal protein (1994), Arch. Biochem. Biophys., 308, 200-206.
[Usami 1995] Usami, S.; Ohta, S.; Komari, T.; Burnell, J.N. Cold stability of pyruvate, orthophosphate dikinase of Flaveria brownii (1995), Plant Mol. Biol., 27, 969-980.
[Xu 1995] Xu, Y.; McGuire, M.; Dunaway-Mariano, D.; Martin, B.M. Separate site catalysis by pyruvate phosphate dikinase as revealed by deletion mutants (1995), Biochemistry, 34, 2195-2202.
[Chastain 1996] Chastain, C.J.; Thompson, B.J.; Chollet, R. Maize recombinant C4-pyruvate, orthophosphate dikinase: expression in Escherichia coli, partial purification, and characterization of the phosphorylatable protein (1996), Photosynth. Res., 49, 83-89.
[Simon 1996] Simon, J.P. Molecular forms and kinetic properties of pyruvate, Pi dikinase from two populations of barnyard grass (Echinochloa crus-galli) from sites of contrasting climates (1996), Aust. J. Plant Physiol., 23, 191-199.
[Ishimaru 1997] Ishimaru, K.; Ichikawa, H.; Matsuoka, M.; Ohsugi, R. Analysis of a C4 maize pyruvate, orthophosphate dikinase expressed in C3 transgenic Arabidopsis plants (1997), Plant Sci., 129, 57-64.
[Ohta 1997] Ohta, S.; Usami, S.; Ueki, J.; Kumashiro, T.; Komari, T.; Burnell, J.N. Identification of the amino acid residues responsible for cold tolerance in Flaveria brownii pyruvate,orthophosphate dikinase (1997), FEBS Lett., 403, 5-9.
[Osteras 1997] Osteras, M.; Driscoll, B.T.; Finan, T.M. Increased pyruvate orthophosphate dikinase activity results in an alternative gluconeogenic pathway in Rhizobium (Sinorhizobium) meliloti (1997), Microbiology, 143, 1639-1648.
[Bringaud 1998] Bringaud, F.; Baltz, D.; Baltz, T. Functional and molecular characterization of a glycosomal PPi-dependent enzyme in trypanosomatids: pyruvate, phosphate dikinase (1998), PROC. NATL. ACAD. SCI. USA, 95, 7963-7968.
[Moons 1998] Moons, A.; Valcke, R.; Van Montagu, M. Low-oxygen stress and water deficit induce cytosolic pyruvate orthophosphate dikinase (PPDK) expression in roots of rice, a C3 plant (1998), Plant J., 15, 89-98.
[Saavedra-Lira 1998] Saavedra-Lira, E.; Ramirez-Silva, L.; Perez-Montfort, R. Expression and characterization of recombinant pyruvate phosphate dikinase from Entamoeba histolytica (1998), Biochim. Biophys. Acta, 1382, 47-54.
[Hiltpold 1999] Hiltpold, A.; Thomas, R.M.; Kohler, P. Purification and characterization of recombinant pyruvate phosphate dikinase from Giardia (1999), Mol. Biochem. Parasitol., 104, 157-169.
[Chastain 2000] Chastain, C.J.; Botschner, M.; Harrington, G.E.; Thompson, B.J.; Mills, S.E.; Sarath, G.; Chollet, R. Further analysis of maize C(4) pyruvate,orthophosphate dikinase phosphorylation by its bifunctional regulatory protein using selective substitutions of the regulatory Thr-456 and catalytic His-458 residues (2000), Arch. Biochem. Biophys., 375, 165-170.
[Cosenza 2000] Cosenza, L.W.; Bringaud, F.; Baltz, T.; Vellieux, F.M. Crystallization and preliminary crystallographic investigation of glycosomal pyruvate phosphate dikinase from Trypanosoma brucei (2000), Acta Crystallogr. Sect. D, 56, 1688-1690.
[Kondo 2000] Kondo, A.; Nose, A.; Yuasa, H.; Ueno, O. Species variation in the intracellular localization of pyruvate, Pi dikinase in leaves of crassulacean-acid-metabolism plants: an immunogold electron-microscope study (2000), Planta, 210, 611-621.
[Ye 2001] Ye, D.; Wei, M.; McGuire, M.; Huang, K.; Kapadia, G.; Herzberg, O.; Martin, B.M.; Dunaway-Mariano, D. Investigation of the catalytic site within the ATP-grasp domain of Clostridium symbiosum pyruvate phosphate dikinase (2001), J. Biol. Chem., 276, 37630-37639.
[Chastain 2002] Chastain, C.J.; Fries, J.P.; Vogel, J.A.; Randklev, C.L.; Vossen, A.P.; Dittmer, S.K.; Watkins, E.E.; Fiedler, L.J.; Wacker, S.A.; Meinhover, K.C.; Sarath, G.; Chollet, R. Pyruvate,orthophosphate dikinase in leaves and chloroplasts of C(3) plants undergoes light-/dark-induced reversible phosphorylation (2002), Plant Physiol., 128, 1368-1378.
[Salahas 2002] Salahas, G.; Cormas, E.; Zervoudakis, G. Cold inactivation of phosphoenolpyruvate carboxylase and pyruvate orthophosphate dikinase from the C4 perennial plant Atriplex halimus (2002), Russ. J. Plant Physiol., 49, 211-215.
[Chastain 2003] Chastain, C.J.; Chollet, R. Regulation of pyruvate, orthophosphate dikinase by ADP-/Pi-dependent reversible phosphorylation in C3 and C4 plants (2003), Plant Physiol. Biochem., 41, 523-532.
[Nakanishi 2005] Nakanishi, T.; Nakatsu, T.; Matsuoka, M.; Sakata, K.; Kato, H. Crystal structures of pyruvate phosphate dikinase from maize revealed an alternative conformation in the swiveling-domain motion (2005), Biochemistry, 44, 1136-1144.
[Acosta 2004] Acosta, H.; Dubourdieu, M.; Quinones, W.; Caceres, A.; Bringaud, F.; Concepcion, J.L. Pyruvate phosphate dikinase and pyrophosphate metabolism in the glycosome of Trypanosoma cruzi epimastigotes (2004), Comp. Biochem. Physiol. B, 138, 347-356.
[Saavedra 2005] Saavedra, E.; Encalada, R.; Pineda, E.; Jasso-Chavez, R.; Moreno-Sanchez, R. Glycolysis in Entamoeba histolytica. Biochemical characterization of recombinant glycolytic enzymes and flux control analysis (2005), FEBS J., 272, 1767-1783.
[Haines 2005] Haines, D.S.; Burnell, J.N.; Doyle, J.R.; Llewellyn, L.E.; Motti, C.A.; Tapiolas, D.M. Translation of in vitro inhibition by marine natural products of the C4 acid cycle enzyme pyruvate Pi dikinase to in vivo C4 plant tissue death (2005), J. Agric. Food Chem., 53, 3856-3862.
[Varela-Gomez 2004] Varela-Gomez, M.; Moreno-Sanchez, R.; Pardo, J.P.; Perez-Montfort, R. Kinetic mechanism and metabolic role of pyruvate phosphate dikinase from Entamoeba histolytica (2004), J. Biol. Chem., 279, 54124-54130.
[Doyle 2005] Doyle, J.R.; Burnell, J.N.; Haines, D.S.; Llewellyn, L.E.; Motti, C.A.; Tapiolas, D.M. A rapid screening method to detect specific inhibitors of pyruvate orthophosphate dikinase as leads for C4 plant-selective herbicides (2005), J. Biomol. Screen., 10, 67-75.
[Kang 2005] Kang, H.G.; Park, S.; Matsuoka, M.; An, G. White-core endosperm floury endosperm-4 in rice is generated by knockout mutations in the C-type pyruvate orthophosphate dikinase gene (OsPPDKB) (2005), Plant J., 42, 901-911.
[Ohta 2004] Ohta, S.; Ishida, Y.; Usami, S. Expression of cold-tolerant pyruvate, orthophosphate dikinase cDNA, and heterotetramer formation in transgenic maize plants (2004), Transgenic Res., 13, 475-485.
[Motti 2007] Motti, C.A.; Bourne, D.G.; Burnell, J.N.; Doyle, J.R.; Haines, D.S.; Liptrot, C.H.; Llewellyn, L.E.; Ludke, S.; Muirhead, A.; Tapiolas, D.M. Screening marine fungi for inhibitors of the C4 plant enzyme pyruvate phosphate dikinase: unguinol as a potential novel herbicide candidate (2007), Appl. Environ. Microbiol., 73, 1921-1927.
[Burnell 2006] Burnell, J.N.; Chastain, C.J. Cloning and expression of maize-leaf pyruvate, Pi dikinase regulatory protein gene (2006), Biochem. Biophys. Res. Commun., 345, 675-680.
[Lin 2006] Lin, Y.; Lusin, J.D.; Ye, D.; Dunaway-Mariano, D.; Ames, J.B. Examination of the structure, stability, and catalytic potential in the engineered phosphoryl carrier domain of pyruvate phosphate dikinase (2006), Biochemistry, 45, 1702-1711.
[Slamovits 2006] Slamovits, C.H.; Keeling, P.J. Pyruvate-phosphate dikinase of oxymonads and parabasalia and the evolution of pyrophosphate-dependent glycolysis in anaerobic eukaryotes (2006), Eukaryot. Cell, 5, 148-154.
[Stephen 2008] Stephen, P.; Vijayan, R.; Bhat, A.; Subbarao, N.; Bamezai, R.N. Molecular modeling on pyruvate phosphate dikinase of Entamoeba histolytica and in silico virtual screening for novel inhibitors (2008), J. Comput. Aided Mol. Des., 22, 647-660.
[Ohta 2006] Ohta, S.; Ishida, Y.; Usami, S. High-level expression of cold-tolerant pyruvate, orthophosphate dikinase from a genomic clone with site-directed mutations in transgenic maize (2006), Mol. Breed., 18, 29-38.
[Tjaden 2006] Tjaden, B.; Plagens, A.; Doerr, C.; Siebers, B.; Hensel, R. Phosphoenolpyruvate synthetase and pyruvate, phosphate dikinase of Thermoproteus tenax: key pieces in the puzzle of archaeal carbohydrate metabolism (2006), Mol. Microbiol., 60, 287-298.
[Mechin 2007] Mechin, V.; Thevenot, C.; Le Guilloux, M.; Prioul, J.L.; Damerval, C. Developmental analysis of maize endosperm proteome suggests a pivotal role for pyruvate orthophosphate dikinase (2007), Plant Physiol., 143, 1203-1219.
[Chastain 2006] Chastain, C.J.; Heck, J.W.; Colquhoun, T.A.; Voge, D.G.; Gu, X.Y. Posttranslational regulation of pyruvate, orthophosphate dikinase in developing rice (Oryza sativa) seeds (2006), Planta, 224, 924-934.
[Arakawa 2008] Arakawa, H.; Karasawa, K.; Munakata, E.; Obinata, R.; Maeda, M.; Suzuki, S.; Kamahori, M.; Kambara, H. Development of bioluminescent pyrophosphate assay using pyruvate phosphate dikinase and its application to single-nucleotide polymorphism analysis (2008), Anal. Biochem., 379, 86-90.
[Feng 2008] Feng, X.M.; Cao, L.J.; Adam, R.D.; Zhang, X.C.; Lu, S.Q. The catalyzing role of PPDK in Giardia lamblia (2008), Biochem. Biophys. Res. Commun., 367, 394-398.
[Lim 2007] Lim, K.; Read, R.J.; Chen, C.C.; Tempczyk, A.; Wei, M.; Ye, D.; Wu, C.; Dunaway-Mariano, D.; Herzberg, O. Swiveling domain mechanism in pyruvate phosphate dikinase (2007), Biochemistry, 46, 14845-14853.
[Prioul 2008] Prioul, J.L.; Mechin, V.; Damerval, C. Molecular and biochemical mechanisms in maize endosperm development: The role of pyruvate-Pi-dikinase and Opaque-2 in the control of C/N ratio (2008), C. R. Biol., 331, 772-779.
[Raverdy 2008] Raverdy, S.; Foster, J.M.; Roopenian, E.; Carlow, C.K. The Wolbachia endosymbiont of Brugia malayi has an active pyruvate phosphate dikinase (2008), Mol. Biochem. Parasitol., 160, 163-166.
[Chastain 2008] Chastain, C.J.; Xu, W.; Parsley, K.; Sarath, G.; Hibberd, J.M.; Chollet, R. The pyruvate, orthophosphate dikinase regulatory proteins of Arabidopsis possess a novel, unprecedented Ser/Thr protein kinase primary structure (2008), Plant J., 53, 854-863.
[Wang 2008] Wang, D.; Portis, A.R.; Moose, S.P.; Long, S.P. Cool C4 photosynthesis: pyruvate pi dikinase expression and activity corresponds to the exceptional cold tolerance of carbon assimilation in Miscanthus x giganteus (2008), Plant Physiol., 148, 557-567.
[Swingley 2007] Swingley, W.D.; Sadekar, S.; Mastrian, S.D.; Matthies, H.J.; Hao J.; Ramos, H.; Acharya, C.R.; Conrad, A.L.; Taylor, H.L.; Dejesa, L.C.; Shah, M.K.; O'huallachain, M.E.; Lince, M.T.; Blankenship, R.E.; Beatty, J.T.; Touchman, J.W. The complete genome sequence of Roseobacter denitrificans reveals a mixotrophic rather than photosynthetic metabolism (2007), J. Bacteriol., 189, 683-690.
[Yoshino 2009] Yoshino, T.; Nishimura, T.; Mori, T.; Suzuki, S.; Kambara, H.; Takeyama, H.; Matsunaga, T. Nano-sized bacterial magnetic particles displaying pyruvate phosphate dikinase for pyrosequencing (2009), Biotechnol. Bioeng., 103, 130-137.
[Zhang 2010] Zhang, J.; Bandyopadhyay, A.; Sellappan, K.; Wang, G.; Xie, H.; Datta, K.; Datta, S. Characterization of a C4 maize pyruvate orthophosphate dikinase expressed in C3 transgenic rice plants (2010), Afr. J. Biotechnol., 9, 234-242.
[Chastain 2011] Chastain, C.J.; Failing, C.J.; Manandhar, L.; Zimmerman, M.A.; Lakner, M.M.; Nguyen, T.H. Functional evolution of C4 pyruvate, orthophosphate dikinase (2011), J. Exp. Bot., 62, 3083-3091.
[Taylor 2010] Taylor, L.; Nunes-Nesi, A.; Parsley, K.; Leiss, A.; Leach, G.; Coates, S.; Wingler, A.; Fernie, A.R.; Hibberd, J.M. Cytosolic pyruvate,orthophosphate dikinase functions in nitrogen remobilization during leaf senescence and limits individual seed growth and nitrogen content (2010), Plant J., 62, 641-652.
[Astley 2011] Astley, H.; Parsley, K.; Aubry, S.; Chastain, C.; Burnell, J.; Webb, M.; Hibberd, J. The pyruvate, orthophosphate dikinase regulatory proteins of Arabidopsis are both bifunctional and interact with the catalytic and nucleotide-binding domains of pyruvate, orthophosphate dikinase (2011), Plant J., 68, 1070-1080.
[Trejo-Tellez 2010] Trejo-Tellez, L.; Stenzel, R.; Gomez-Merino, F.; Schmitt, J. Transgenic tobacco plants overexpressing pyruvate phosphate dikinase increase exudation of organic acids and decrease accumulation of aluminum in the roots (2010), Plant Soil, 326, 187-198.
[Doubnerova Hyskova 2014] Doubnerova Hyskova, V.; Miedzi?ska, L.; Dobra, J.; Vankova, R.; Ry?lava, H. Phosphoenolpyruvate carboxylase, NADP-malic enzyme, and pyruvate, phosphate dikinase are involved in the acclimation of Nicotiana tabacum L. to drought stress (2014), J. Plant Physiol., 171, 19-25.
[Appanna 2016] Appanna, V.P.; Alhasawi, A.A.; Auger, C.; Thomas, S.C.; Appanna, V.D. Phospho-transfer networks and ATP homeostasis in response to an ineffective electron transport chain in Pseudomonas fluorescens (2016), Arch. Biochem. Biophys., 606, 26-33.
[Saidin 2014] Saidin, S.; Yunus, M.H.; Zakaria, N.D.; Razak, K.A.; Huat, L.B.; Othman, N.; Noordin, R. Production of recombinant Entamoeba histolytica pyruvate phosphate dikinase and its application in a lateral flow dipstick test for amoebic liver abscess (2014), BMC Infect. Dis., 14, 182.
[Feng 2014] Feng, X.; Yang, C.; Zheng, W.; Wen, J. Structural and evolutionary characteristics of pyruvate phosphate dikinase in Giardia lamblia and other amitochondriate protozoa (2014), Chin. Med. Sci., 127, 4097-4103.
[Alhasawi 2016] Alhasawi, A.; Thomas, S.C.; Appanna, V.D. Metabolic networks to generate pyruvate, PEP and ATP from glycerol in Pseudomonas fluorescens (2016), Enzyme Microb. Technol., 85, 51-56.
[Rivero 2016] Rivero, L.A.; Concepcion, J.L.; Quintero-Troconis, E.; Quinones, W.; Michels, P.A.; Acosta, H. Trypanosoma evansi contains two auxiliary enzymes of glycolytic metabolism: phosphoenolpyruvate carboxykinase and pyruvate phosphate dikinase (2016), Exp. Parasitol., 165, 7-15.
[Gonzalez-Marcano 2016] Gonzalez-Marcano, E.; Acosta, H.; Mijares, A.; Concepcion, J.L. Kinetic and molecular characterization of the pyruvate phosphate dikinase from Trypanosoma cruzi (2016), Exp. Parasitol., 165, 81-87.
[Zuniga-Ripa 2014] Zuniga-Ripa, A.; Barbier, T.; Conde-Alvarez, R.; Martinez-Gomez, E.; Palacios-Chaves, L.; Gil-Ramirez, Y.; Grillo, M.J.; Letesson, J.J.; Iriarte, M.; Moriyon, I. Brucella abortus depends on pyruvate phosphate dikinase and malic enzyme but not on Fbp and GlpX fructose-1,6-bisphosphatases for full virulence in laboratory models (2014), J. Bacteriol., 196, 3045-3057.
[Deramchia 2014] Deramchia, K.; Morand, P.; Biran, M.; Millerioux, Y.; Mazet, M.; Wargnies, M.; Franconi, J.M.; Bringaud, F. Contribution of pyruvate phosphate dikinase in the maintenance of the glycosomal ATP/ADP balance in the Trypanosoma brucei procyclic form (2014), J. Biol. Chem., 289, 17365-17378.
[Rodriguez-Contreras 2014] Rodriguez-Contreras, D.; Hamilton, N. Gluconeogenesis in Leishmania mexicana: contribution of glycerol kinase, phosphoenolpyruvate carboxykinase, and pyruvate phosphate dikinase (2014), J. Biol. Chem., 289, 32989-33000.
[Wu 2013] Wu, C.; Dunaway-Mariano, D.; Mariano, P. Design, synthesis, and evaluation of inhibitors of pyruvate phosphate dikinase (2013), J. Org. Chem., 78, 1910-1922.
[Famiani 2016] Famiani, F.; Paoletti, A.; Battistelli, A.; Moscatello, S.; Chen, Z.H.; Leegood, R.C.; Walker, R.P. Phosphoenolpyruvate carboxykinase, pyruvate orthophosphate dikinase and isocitrate lyase in both tomato fruits and leaves, and in the flesh of peach and some other fruits (2016), J. Plant Physiol., 202, 34-44.
[Gonzalez-Marcano 2014] Gonzalez-Marcano, E.; Mijares, A.; Quinones, W.; Caceres, A.; Concepcion, J.L. Post-translational modification of the pyruvate phosphate dikinase from Trypanosoma cruzi (2014), Parasitol. Int., 63, 80-86.
[Wang 2015] Wang, Z.M.; Li, H.X.; Liu, X.F.; He, Y.; Zeng, H.L. Reduction of pyruvate orthophosphate dikinase activity is associated with high temperature-induced chalkiness in rice grains (2015), Plant Physiol. Biochem., 89, 76-84.
[Chen 2014] Chen, Y.B.; Lu, T.C.; Wang, H.X.; Shen, J.; Bu, T.T.; Chao, Q.; Gao, Z.F.; Zhu, X.G.; Wang, Y.F.; Wang, B.C. Posttranslational modification of maize chloroplast pyruvate orthophosphate dikinase reveals the precise regulatory mechanism of its enzymatic activity (2014), Plant Physiol., 165, 534-549.
[Jiang 2016] Jiang, L.; Chen, Y.B.; Zheng, J.; Chen, Z.; Liu, Y.; Tao, Y.; Wu, W.; Chen, Z.; Wang, B.C. Structural basis of reversible phosphorylation by maize pyruvate orthophosphate dikinase regulatory protein (2016), Plant Physiol., 170, 732-741.
[Zhang 2014] Zhang, H.; Xu, W.; Wang, H.; Hu, L.; Li, Y.; Qi, X.; Zhang, L.; Li, C.; Hua, X. Pyramiding expression of maize genes encoding phosphoenolpyruvate carboxylase (PEPC) and pyruvate orthophosphate dikinase (PPDK) synergistically improve the photosynthetic characteristics of transgenic wheat (2014), Protoplasma, 251, 1163-1173.
[Wang 2018] Wang, H.; Liu, C.; Ma, P.; Lu, C.; Li, K.; Wang, W. Functional characterization of cytosolic pyruvate phosphate dikinase gene (MecyPPDK) and promoter (mecyPPDKP) of cassava in response to abiotic stress in transgenic tobacco (2018), Crop Sci., 58, 2002-2009 .
[Wang 2020] Wang, H.; Ham, T.H.; Im, D.E.; Lar, S.M.; Jang, S.G.; Lee, J.; Mo, Y.; Jeung, J.U.; Kim, S.T.; Kwon, S.W. A new SNP in rice gene encoding pyruvate phosphate dikinase (PPDK) associated with floury endosperm (2020), Genes (Basel), 11, 465 .
[Zhang 2018a] Zhang, L.; Zhao, L.; Lin, L.; Zhao, L.; Liu, Q.; Wei, C. A novel mutation of OsPPDKB, encoding pyruvate orthophosphate dikinase, affects metabolism and structure of starch in the rice endosperm (2018), Int. J. Mol. Sci., 19, 2268 .
[Zhang 2018b] Zhang, Y.; Giuliani, R.; Zhang, Y.; Zhang, Y.; Araujo, W.L.; Wang, B.; Liu, P.; Sun, Q.; Cousins, A.; Edwards, G.; Fernie, A.; Brutnell, T.P.; Li, P. Characterization of maize leaf pyruvate orthophosphate dikinase using high throughput sequencing (2018), J. Integr. Plant Biol., 60, 670-690 .
[Minges 2017a] Minges, A.; Groth, G. Small-molecule inhibition of pyruvate phosphate dikinase targeting the nucleotide binding site (2017), PLoS ONE, 12, e0181139 .
[Minges 2017b] Minges, A.; Hoeppner, A.; Groth, G. Trapped intermediate state of plant pyruvate phosphate dikinase indicates substeps in catalytic swiveling domain mechanism (2017), Protein Sci., 26, 1667-1673 .
[Minges 2017c] Minges, A.; Ciupka, D.; Winkler, C.; Hoeppner, A.; Gohlke, H.; Groth, G. Structural intermediates and directionality of the swiveling motion of pyruvate phosphate dikinase (2017), Sci. Rep., 7, 45389 .
[Ciupka 2017] Ciupka, D.; Gohlke, H. On the potential alternate binding change mechanism in a dimeric structure of pyruvate phosphate dikinase (2017), Sci. Rep., 7, 8020 .